Text mining of the figure suggests these Homo sapiens genes: MTOR, RICTOR, RAB8A, PDPK1, PTEN, AKT1, AKT2, AKT3, SGK1, TSC2, TSC1, FOXO1, RHEB, HK2

Caption: In innate immune cells, the mammalian target of rapamycin (mTOR) network can be activated via multiple signals. Growth factors, Toll-like receptor (TLR) ligands or cytokines activate mTOR complex 1 (mTORC1) and mTORC2 through their cognate receptors. Receptor activation leads to the recruitment of class I phosphatidylinositol-3 kinases (PI3Ks) to the receptor complex by different adaptors including the small GTPase RAB8A in macrophages. PI3Ks generate phosphatidylinositol-3,4,5-trisphosphate (PtdInsP3) as a second messenger to recruit and activate the serine-threonine kinases AKT1, AKT2 and AKT3 via phosphorylation on threonine 308 by phosphoinositide-dependent protein kinase 1 (PDPK1). This process is negatively regulated by phosphatase and tensin homologue (PTEN), which dephosphorylates PtdInsP3. mTORC2 phosphorylates AKT on serine 473, which seems to be required for full activation and substrate specificity of AKT. In addition, mTORC2 phosphorylates protein kinase C (PKC) and serum and glucocorticoid-regulated kinase 1 (SGK1) to regulate important cellular processes such as cytoskeleton reorganization. Two main effectors of AKT are forkhead box O1 (FOXO1) and tuberous sclerosis 2 (TSC2). TSC2 forms a heterodimeric complex with TSC1 and inhibits mTORC1. Phosphorylation of TSC2 at threonine 1462 (Thr1462) by AKT inhibits its GTPase-activating protein (GAP) activity for the small GTPase RAS homologue enriched in brain (RHEB), which therefore remains in a GTP-bound active state and activates mTORC1 on the lysosome. In parallel to the PI3K-AKT pathway, the mitogen-activated protein kinases (MAPKs) p38α, and COT also activate mTORC1 via MK2- and ERK-mediated phosphorylation of TSC2, respectively,. AMP-activated protein kinase (AMPK) detects low cellular energy by sensing the AMP levels and inhibits mTORC1 by phosphorylating regulatory-associated protein of mTOR (RAPTOR) at serine 792 and TSC2 at serine 1387 that promotes the inhibitory function of the TSC1-TSC2 complex. mTORC1 senses amino acid sufficiency on the lysosome via RAG GTPases and the ragulator complex, which seems to be a prerequisite for mTORC1 activation by growth factors. Moreover, low levels of glucose-6-phosphate inactivate mTORC1 by inducing binding to hexokinase 2 (HK2). Binding of the lipid metabolite phosphatidic acid (PA) to mTORC1 is also a prerequisite for mTORC1 activation. mTORC1-dependent phosphorylation of a variety of downstream effectors, such as eIF4E-binding protein 1 (4E-BP1), 4E-BP2 and ribosomal protein S6 kinase 1 (S6K1), promotes protein synthesis.
Paper: Regulation of innate immune cell function by mTOR. Thomas Weichhart, et al. Nat Rev Immunol. 2015 Oct;15(10):599-614. PMC6095456, Figure 1
Pathway figure: Regulation of innate immune cell function by mTOR
